Ortholog: DNA-binding protein HU-beta
KEGG ortholog K03530
Symbol: hupB

Functional classification:
KEGG Orthology (KO) > Brite Hierarchies > Protein families: genetic information processing > DNA replication proteins
KEGG Orthology (KO) > Brite Hierarchies > Protein families: genetic information processing > Chromosome and associated proteins
KEGG Orthology (KO) > Brite Hierarchies > Protein families: genetic information processing > DNA repair and recombination proteins
DNA replication proteins > Prokaryotic type > DNA Replication Initiation Factors > Initiation factors (bacterial)
Chromosome and associated proteins > Prokaryotic type > Nucleoid associated proteins > HU (heat unstable protein)
DNA repair and recombination proteins > Prokaryotic type > DSBR (double strand breaks repair) > NHEJ (non-homologous end-joining) > SHIIR (short-homology-independent illegitimate recombination) > Supressor

Genes in model organisms:
Escherichia coli K-12 MG1655: hupB
Bacillus subtilis subsp. subtilis 168: yonN, hbs
Mycobacterium tuberculosis H37Rv: hupB
Pseudomonas aeruginosa PAO1: hupB, PA3940
Synechocystis sp. PCC 6803: sll1712

Cross-references:
COG: COG0776

References:
Bartosik AA and Jagura-Burdzy G. Bacterial chromosome segregation. Acta Biochim Pol 52:1-34 (2005)
Dame RT. The role of nucleoid-associated proteins in the organization and compaction of bacterial chromatin. Mol Microbiol 56:858-70 (2005) doi:10.1111/j.1365-2958.2005.04598.x
Azam TA and Ishihama A. Twelve species of the nucleoid-associated protein from Escherichia coli. Sequence recognition specificity and DNA binding affinity. J Biol Chem 274:33105-13 (1999) doi:10.1074/jbc.274.46.33105
